MNXR121425: reaction in the MetaNetX namespace

Reaction: (10bS,4aR)-noroxomaritidine (MNXM162596) + H(+) (MNXM1) + NADPH (MNXM738702) = (10bS,4aR)-oxomaritidine (MNXM163936) + NADP(+) (MNXM5)
Mass and charge balanced.
Compounds:
- (10bS,4aR)-noroxomaritidine (MNXM162596; chebi:133996), C16H18NO3, charge 1, SMILES COC1=C(O)C=C2C[NH+]3CC[C@]4(C=CC(=O)C[C@@H]34)C2=C1
- H(+) (MNXM1; mnx:PROTON), H, charge 1, SMILES [H+]
- NADPH (MNXM738702; chebi:57783), C21H26N7O17P3, charge -4, SMILES NC(=O)C1=CN([C@@H]2O[C@H](COP(=O)([O-])OP(=O)([O-])OC[C@H]3O[C@@H](N4C=NC5=C4N=CN=C5N)[C@H](OP(=O)([O-])[O-])[C@@H]3O)[C@@H](O)[C@H]2O)C=CC1
- (10bS,4aR)-oxomaritidine (MNXM163936; chebi:146209), C16H20NO3, charge 1, SMILES COC1=C(O)C=C2C[NH+]3CC[C@]4(CCC(=O)C[C@@H]34)C2=C1
- NADP(+) (MNXM5; chebi:58349), C21H25N7O17P3, charge -3, SMILES NC(=O)C1=CC=C[N+]([C@@H]2O[C@H](COP(=O)([O-])OP(=O)([O-])OC[C@H]3O[C@@H](N4C=NC5=C4N=CN=C5N)[C@H](OP(=O)([O-])[O-])[C@@H]3O)[C@@H](O)[C@H]2O)=C1
EC numbers: 1.3.1

The same reaction in each source database:
- MetaCyc RXN-18126: (10bS,4aR)-oxomaritinamine + NADP+ <= (4aR,10bS)-noroxomaritidine + NADPH + H+
- Rhea 63200: (10bS,4aR)-noroxomaritidine + NADPH + H(+) = (10bS,4aR)-oxomaritidine + NADP(+)
- ModelSEED rxn42520: NADP + (10bS,4aR)-oxomaritinamine = NADPH + H+ + (4aR,10bS)-noroxomaritidine
